O-antigen,exopolysaccharide biosynthesis locus of Clavibacter michiganensis (PUL0430)
============================================================

Experimentally studied polysaccharide utilization locus (dbCAN-PUL).
Substrate: O-antigen,exopolysaccharide
Direction: biosynthesis
Organism: Clavibacter michiganensis
Genome: NC_009480.1, 931963-953671
Loci: CMM_RS04685-CMM_RS04735; old: CMM_0823-CMM_0833
Evidence: RT-PCR, microarray, differential gene expression
PMID: 22326627
CAZyme families: GT4,GT4,GT94
Paper: Analysis of the interaction of Clavibacter michiganensis subsp. michiganensis with its host plant tomato by genome-wide expression profiling. 22326627, J Biotechnol. 2012 Jul 31;160(1-2):42-54. doi: 10.1016/j.jbiotec.2012.01.023. Epub 2012 Feb 1.

Genome-wide expression profiles of the phytopathogenic actinomycete Clavibacter michiganensis subsp. michiganensis (Cmm) strain NCPPB382 were analyzed using a 70mer oligonucleotide microarray. Cmm causes bacterial wilt and canker of tomato, a systemic disease leading to substantial economic losses worldwide. Global gene expression was monitored in vitro after long- and short-term incubation with tomato homogenate to simulate conditions in planta and in vivo ten days after inoculation of tomatoes. Surprisingly, both in the presence of tomato homogenate and in planta known virulence genes (celA, chpC, ppaA/C) were down-regulated indicating that the encoded extracellular enzymes are dispensable in late infection stages where plant tissue has already been heavily destroyed. In contrast, some genes of the tomA-region which are involved in sugar metabolism showed an enhanced RNA-level after permanent growth in supplemented medium. Therefore, these genes may be important for utilization of plant derived nutrients. In the plant Cmm exhibited an expression profile completely different from that in vitro. Especially, the strong expression of genes of the wco-cluster (extracellular polysaccharide II), 10 genes encoding surface or pilus assembly proteins, and CMM_2382, coding for a putative perforin suggest a possible role of these genes in the plant-pathogenic interaction.

Genes in order:

CMM_RS04680, 1-4 (+): CAZyme, GT4
CMM_RS04685, 1-828 (+)
CMM_RS04690, 825-2066 (+): CAZyme, GT4
CMM_RS04695, 2116-8001 (+)
CMM_RS04700, 8166-9536 (+)
CMM_RS04705, 9533-10921 (+): transporter, TC 8.A.3.1.2
CMM_RS16255, 11797-12357 (+)
CMM_RS16540, 12459-13523 (-)
CMM_RS16545, 13751-14482 (-)
CMM_RS04715, 14720-15367 (-)
CMM_RS04720, 15567-17501 (-)
CMM_RS04725, 17662-18711 (+): CAZyme, GT94
CMM_RS04735, 20651-21709 (+)